MNXR121523: calcidiol 1-monooxygenase

Reaction: 2 an oxidized adrenodoxin (MNXM1195) + calcitetrol (MNXM736303) + H2O (WATER) = 2 H(+) (MNXM1) + O2 (MNXM735438) + (5E)-(24R)-24,25-dihydroxy-[6,19,19-trideutrio]vitamin D3 / (5E)-(24R)-24,25-dihydroxy-[6,19,19-trideutrio]cholecalciferol (MNXM738711) + 2 a reduced  adrenodoxin (MNXM804)
Mass and charge balanced.
Compounds:
- an oxidized adrenodoxin (MNXM1195; metacycM:Oxidized-adrenal-ferredoxins), Fe2S2*8, charge 2, SMILES [*][*][Fe+3]1([*][*])[S-2][Fe+3]([*][*])([*][*])[S-2]1
- calcitetrol (MNXM736303; metacycM:CPD-10577), C27H44O4, charge 0, SMILES C=C1/C(=C/C=C2\CCC[C@]3(C)[C@@H]([C@H](C)CC[C@@H](O)C(C)(C)O)CC[C@@H]23)C[C@@H](O)C[C@@H]1O
- H2O (WATER; mnx:WATER), H2O, charge 0, SMILES [H]O[H]
- H(+) (MNXM1; mnx:PROTON), H, charge 1, SMILES [H+]
- O2 (MNXM735438; chebi:15379), O2, charge 0, SMILES O=O
- (5E)-(24R)-24,25-dihydroxy-[6,19,19-trideutrio]vitamin D3 / (5E)-(24R)-24,25-dihydroxy-[6,19,19-trideutrio]cholecalciferol (MNXM738711; chebi:196393), C27H44O3, charge 0, SMILES C=C1CC[C@H](O)C/C1=C\C=C1/CCC[C@]2(C)[C@@H]([C@H](C)CC[C@@H](O)C(C)(C)O)CC[C@@H]12
- a reduced  adrenodoxin (MNXM804; metacycM:Reduced-adrenal-ferredoxins), Fe2S2*8, charge 1, SMILES [*][*][Fe+2]1([*][*])[S-2][Fe+3]([*][*])([*][*])[S-2]1
EC numbers: 1.14.15.18 (calcidiol 1-monooxygenase)

The same reaction in each source database:
- MetaCyc RXN-18233: secalciferol + 2 a reduced  adrenodoxin + 2 H+ + dioxygen => calcitetrol + 2 an oxidized adrenodoxin + H2O
- ModelSEED rxn41950: O2 + 2 H+ + Secalciferol + 2 Reduced-adrenal-ferredoxins = H2O + Calcitetrol + 2 Oxidized-adrenal-ferredoxins
